Proteome complexity and the forces that drive proteome imbalance
Proteome complexity and the forces that drive proteome imbalance. J. Wade Harper, et al. Nature. ;537(7620):328-338. PMC5204264, F2

a, Genetic alterations in human cancers can generate proteome imbalance. Myc protein promotes the RNA polymerase (RNA pol) I- and RNA pol III-dependent transcription of rRNAs; it also promotes the RNA pol II-dependent transcription of ribosomal proteins to induce ribosome production. Elevated levels of some ribosomal proteins in excess of the assembled ribosome can lead to the activation of the ribosomal surveillance pathway, which stimulates cell death pathways. At the same time, Myc activates about 15% of protein-coding genes that are transcribed by RNA pol II, thereby increasing the protein-synthesis load of the cell. This is likely to increase the number of defective translation products, which lead to an increase in proteotoxic stress. Similarly, the activation of receptor tyrosine kinases (RTKs) and the PI3K signalling pathways that stimulate AKT1 and mTORC1 activity, or the overexpression of translation initiation factors eIF4F and eIF3 can increase protein synthesis, also leading to increased levels of proteotoxic stress. b, Two transcriptional response systems sense imbalance in the proteome and can elevate the cell’s capacity for protein folding or degradation. One mode of control involves the conversion of a pool of inactive HSF proteins in response to perturbations such as heat shock into an active nuclear transcription complex that binds a promoter known as a heat-shock element (HSE). This leads to the expression of heat-shock proteins (HSPs), including chaperones, and increases the cell’s capacity for protein folding. Another mode of control is the production of proteasome subunits to increase the cellular capacity for protein degradation. Under basal conditions, transcription factor NRF1 in the endoplasmic reticulum (ER) is targeted for p97-dependent proteasomal degradation through ER-associated degradation (ERAD) (not shown). However, when the activity of the proteasome is inhibited or depleted, retrotranslocated NRF1 is cleaved by an unknown protease, which facilitates the translocation of NRF1 into the nucleus where it activates the transcription of proteasome subunit genes. Global environmental and integrated stress-response pathways also attempt to rebalance the proteome through reduced translational output (red box) and enhanced cellular defence systems (green box) such as protein folding and degradation machineries. ARE, antioxidant response element; MAF, transcription factor MAF.

Possible Homo sapiens genes, matched automatically to the figure's text: MYC, POLI, ELF3, NRF1, MAF
